energy-converting hydrogenase B subunit I
KEGG ortholog K14118
Symbol: ehbI

Functional classification:
  KEGG Orthology (KO) > Not Included in Pathway or Brite > Unclassified: metabolism > Energy metabolism

Cross-references:
  COG: COG2111

References:
  Thauer RK et al. Methanogenic archaea: ecologically relevant differences in energy conservation. Nat Rev Microbiol 6:579-91 (2008) doi:10.1038/nrmicro1931
  Tersteegen A and Hedderich R. Methanobacterium thermoautotrophicum encodes two multisubunit membrane-bound [NiFe] hydrogenases. Transcription of the operons and sequence analysis of the deduced proteins. Eur J Biochem 264:930-43 (1999) doi:10.1046/j.1432-1327.1999.00692.x
  Anderson I et al. Genomic characterization of methanomicrobiales reveals three classes of methanogens. PLoS One 4:e5797 (2009) doi:10.1371/journal.pone.0005797
